Curated chemical-gene interactions, Comparative Toxicogenomics Database
Organism: Homo sapiens

Interactions in context:
- the compound binds to and results in increased activity of [CHRNA4 protein binds to CHRNB2 protein] (PMID 21962147)

Effects on cell and tissue processes:
- the compound analog results in decreased gamma-aminobutyric acid signaling pathway, in Brain, Subcellular Fractions (PMID 2993847)

Compound: Bridged Bicyclo Compounds, Heterocyclic (MeSH D019086)
